Pathway figure: B2-Adrenergic receptor desensitization in perirenal adipose tissue
Paper: β2-Adrenergic receptor desensitization in perirenal adipose tissue in fetuses and lambs with placental insufficiency-induced intrauterine growth restriction. Xiaochuan Chen, et al. J Physiol. 2010 Sep 15;588(Pt 18):3539-3549. PMC2988517, Figure 5
Candidate Homo sapiens genes, from OCR of the figure and alias matching: PRKAR2A, PRKACG, LIPE, PRKAR1A, PRKACB, ADRB2, PRKAR1B, PRKACA, PRKAR2B, NUCB2

Caption: In control fetuses and lambs, stimulation of the β2-AR increases cAMP production to activate PKA to phosphorylate HSL and perilipin, which hydrolyses intracellular triglyceride stored in the lipid droplet. IUGR fetuses and lambs have lower β2-AR concentrations, which desensitizes them to catecholamine stimulate lipolysis, resulting in less NEFA and glycerol released from adipocytes. In the diagram, reductions in the IUGR animals are portrayed by smaller font and receptor size.
